Carbimazole Drug Metabolism (SMP0130698, PW132366)

Organism: Homo sapiens
Category: Metabolite Pathway / Metabolic

Summary:
Carbimazole is a drug that is not metabolized by the human body as determined by current research and biotransformer analysis. Carbimazole passes through the liver and is then excreted from the body mainly through the kidney.

Proteins:
Solute carrier organic anion transporter family member 1B1 (SLCO1B1, Q9Y6L6)

Compounds and other labels in the diagram:
Carbimazole; Liver

References:
PMID 29126136, PMID 10358072, PMID 10601278, PMID 10644574